Organism: Neospora caninum Liverpool
Source: Library of Apicomplexan Metabolic Pathways (LAMP)

Enzymes:
- 3-dehydrosphinganine reductase; EC Number: 1.1.1.102; Gene id: NCLIV_019810
- Sphingolipid delta-4 desaturase; EC Number: 1.14.-.-; Gene id: NCLIV_051070
- Sphingosine N-acyltransferase; EC Number: 2.3.1.24; Gene id: NCLIV_015310
- Sphingosine N-acyltransferase; EC Number: 2.3.1.24; Gene id: NCLIV_058920
- Serine C-palmitoyltransferase; EC Number: 2.3.1.50; Gene id: NCLIV_042840
- Serine C-palmitoyltransferase; EC Number: 2.3.1.50; Gene id: NCLIV_042850
- Ceramide glucosyltransferase; EC Number: 2.4.1.80; Gene id: NCLIV_068040
- UTP-glucose-1-phosphate uridylyltransferase; EC Number: 2.7.7.9; Gene id: NCLIV_040400
- Sphingomyelin synthase; EC Number: 2.7.8.27; Gene id: NCLIV_063280
- Ceramide cholinephosphotransferase; EC Number: 2.7.8.3; Gene id: NCLIV_063870
- Sphingomyelin phosphodiesterase; EC Number: 3.1.4.12; Gene id: NCLIV_035700
- Sphingomyelin phosphodiesterase; EC Number: 3.1.4.12; Gene id: NCLIV_065140
- Long-chain-fatty-acid-CoA ligase; EC Number: 6.2.1.3; Gene id: NCLIV_006300
- Long-chain-fatty-acid-CoA ligase; EC Number: 6.2.1.3; Gene id: NCLIV_018500
- Long-chain-fatty-acid-CoA ligase; EC Number: 6.2.1.3; Gene id: NCLIV_054200
- Long-chain-fatty-acid-CoA ligase; EC Number: 6.2.1.3; Gene id: NCLIV_054250
- Long-chain-fatty-acid-CoA ligase; EC Number: 6.2.1.3; Gene id: NCLIV_063970
- Glycolipid transfer protein; EC Number: none; Gene id: NCLIV_006120
- Neutral-sphingomyelinase activator; EC Number: none; Gene id: NCLIV_024920

This is the pathway Sphingomyelin and ceramide metabolism

Sphingolipids are a class of lipids which possesses sphingoid bases such as sphingosine as backbone. Like other membrane phospholipids, sphingolipids are ampipathic possessing hydrophilic heads and hydrophobic tails. Sphingolipids are important in various cell signalling processes as first and second messengers including cell proliferation, differentiation and apoptosis in higher eukaryotes. They are also important constituents of lipid rafts of cell membranes. The simplest sphingolipids is ceramide which has very limited hydrophilicity as it only has 2 hydroxyl groups and no other polar groups are present. In addition to its role in signalling processes, it is also the precursor for the biosynthesis of other complex sphingolipids [1]. Animals possess two different types of these complex sphingolipids, which are sphiongophospholipids and glycosphingolipids respectively. The main sphingophospholipid in mammals is sphingomyelin. Sphingomyelin possesses a phosphocholine group attached to the ceramide backbone. The glycosphingolipids are molecules which have sugar residues attached to the ceramide backbone. The three different types of glycosphingolipids are cerebrosides (1 sugar moiety attached to hydroxyl-group in ceramide), globosides (more than 1 sugar groups attached to ceramide) and gangliosides (at least 1 N-acetylneuraminic acid residue is attached to the sugar chain). In contrast to animals, inositol phosphorylceramide is generated from ceramide in plants, fungi and kinetoplastids such as Trypanosoma and Leishmania [2].
There are biochemical evidence available in both Plasmodium falciparum and Toxoplasma gondii to suggest the presence of sphingomyelin and ceramide metabolism pathway. For further details refer to the T. gondii page on sphingomyelin and ceramide metabolism. All the enzymes of this pathway present in T. gondii are also found in Neospora caninum genome.

Sources and fates of metabolites:
- substrate Palmitoyl-CoA, from Fatty acid elongation in the ER
- substrate Fatty acid, from Fatty acid biosynthesis in the apicoplast, Fatty acid elongation in the cytosol, Fatty acid elongation in the ER, Host
- substrate Serine, from Glycine, serine and cysteine metabolism
- substrate Glucose-1P, from Glycolysis
- substrate CDP-Choline, from Phosphatidylcholine metabolism
- product Choline phosphate, used in Phosphatidylcholine metabolism
- substrate Phosphatidylcholine, from Phosphatidylcholine metabolism
- product 1,2-Diacylglycerol, used in Phosphatidylethanolamine and phosphatidylserine metabolism
- substrate Sphingomyelin, from Host
- product Sphingomyelin/Glucosylceramide, used in Membranes
